Reaction: S-Adenosyl-L-methionine + 16-Hydroxytabersonine <-> H+ + S-Adenosyl-L-homocysteine + 16-Methoxytabersonine (SABIO-RK)